MNXR176738: L-galactose 1-dehydrogenase

Reaction: NADH (MNXM10) + L-galactono-1,4-lactone (MNXM1105119) + H(+) (MNXM1) = beta-L-galactose (MNXM7129) + NAD(+) (MNXM8)
Mass and charge balanced.
EC numbers: 1.1.1.316 (L-galactose 1-dehydrogenase)

The same reaction in each source database:
- ModelSEED rxn23754 (L-galactose 1-dehydrogenase; L-GalDH; L-galactose dehydrogenase; L-galactose:NAD+ 1-oxidoreductase; RXN-1884.c): NAD + beta-L-galactose = NADH + H+ + L-Galactono-1,4-lactone
